Renal cortex
Organism: Homo sapiens
Source: UniProt tissue, tissue

Members (4):
CYP4F8, DDO, SLC17A3, SLC22A12